MNXR184035: HslU--HslV peptidase

Reaction: 2 Peptides-holder + ADP + phosphate = ATP + General-Protein-Substrates + H2O
Not balanced or not checked.
EC numbers: 3.4.25.2 (HslU--HslV peptidase)

The same reaction in each source database:
- ModelSEED rxn41408: H2O + ATP + General-Protein-Substrates = ADP + Phosphate + 2 Peptides-holder
